Organism: Mus musculus

Ligands in cell-cell communication lists:
Ccl11 (Eotaxin): listed by Baccin 2020, Cain 2020, CellTalkDB, ConnectomeDB2025, Ding 2016, LIANA mouse consensus, NicheNet v1, OmniPath ligrecextra, Yuzwa 2016; inferred from the human pair; stimulation; Chemokine; secreted ligand; curators' verdict: correct; PMID 11264152, 10477718, 9468473, 12964882, 9790730, 22633458, 16298345, 10477710, 10699158
Ccl4 (C-C motif chemokine 4): listed by Baccin 2020, Cain 2020, CellChatDB v2, CellTalkDB, Ding 2016, LIANA mouse consensus, NicheNet v1, OmniPath ligrecextra, Yuzwa 2016; CCL signalling; secreted signaling; KEGG: mmu04060; stimulation; Chemokine; secreted ligand; curators' verdict: correct; PMID 11305915, 11170631, 12070155, 12427015, 20219869, 8663314, 15240137, 9468473, 9334377, 16467191, 12964882, 9790730, 22633458, 16298345, 10498628, 10477718, 10699158, 23597562
Ccl5 (C-C motif chemokine 5): listed by Baccin 2020, Cain 2020, CellChatDB v2, CellTalkDB, ConnectomeDB2025, Ding 2016, LIANA mouse consensus, NicheNet v1, Yuzwa 2016; CCL signalling; secreted signaling; KEGG: mmu04060; inferred from the human pair; Chemokine; secreted ligand; curators' verdict: correct; PMID 11254730, 10318947, 10477718, 11116158, 11700073, 14637022, 8663314, 9289016, 12964882, 16298345, 9790730
Ccl3 (C-C motif chemokine 3): listed by Baccin 2020, Cain 2020, CellChatDB v2, CellTalkDB, Ding 2016, NicheNet v1, OmniPath ligrecextra, Yuzwa 2016; CCL signalling; secreted signaling; KEGG: mmu04060; stimulation; Chemokine; secreted ligand; curators' verdict: correct; PMID 23059626, 9139699, 10364178, 20219869, 11170631, 9468473, 9334377, 12964882, 10477718, 11734558, 11449371, 11700073, 9169459, 9790730, 22633458, 16298345, 10699158, 15075201, 23765404
Ccl7 (C-C motif chemokine 7): listed by Baccin 2020, Cain 2020, CellTalkDB, ConnectomeDB2025, NicheNet v1, OmniPath ligrecextra, Yuzwa 2016; inferred from the human pair; stimulation; Chemokine; secreted ligand; curators' verdict: correct; PMID 10477718, 9312096, 9468473, 12964882, 11264152, 9790730, 22633458, 16298345, 10477710, 10699158
Ccl8 (C-C motif chemokine 8): listed by Baccin 2020, Cain 2020, CellChatDB v2, CellTalkDB, ConnectomeDB2025, NicheNet v1, Yuzwa 2016; CCL signalling; secreted signaling; KEGG: mmu04060; inferred from the human pair; Chemokine; secreted ligand; curators' verdict: correct; PMID 9790730, 10477718, 9468473, 29037608
Ccl2 (C-C motif chemokine 2): listed by Cain 2020, ConnectomeDB2025, Ding 2016, LIANA mouse consensus, NicheNet v1, Yuzwa 2016; inferred from the human pair; PMID 10477718
Ccl12 (C-C motif chemokine 12): listed by Baccin 2020, Ding 2016, LIANA mouse consensus, NicheNet v1, OmniPath ligrecextra; stimulation; Chemokine; secreted ligand; curators' verdict: not expressed; PMID 16298345, 10477718
Orm1 (Alpha-1-acid glycoprotein 1): listed by Baccin 2020, Cain 2020, ConnectomeDB2025, OmniPath ligrecextra; inferred from the human pair; secreted ligand; curators' verdict: incorrect; PMID 11336643
Gnai2 (Guanine nucleotide-binding protein G(i) subunit alpha-2): listed by Cain 2020, LIANA mouse consensus, OmniPath ligrecextra; PMID 15251452
Il16 (Pro-interleukin-16): listed by Cain 2020, LIANA mouse consensus, OmniPath ligrecextra; PMID 32196115
S100a4 (Protein S100-A4): listed by ConnectomeDB2025, LIANA mouse consensus; inferred from the human pair; PMID 30713770
Agt (Angiotensinogen): listed by NicheNet v1; predicted
Anxa1 (Annexin A1): listed by NicheNet v1; predicted
Apln (Apelin): listed by NicheNet v1; predicted
App (Amyloid-beta precursor protein): listed by NicheNet v1; predicted
C3 (Complement C3): listed by NicheNet v1; predicted
CCL13: listed by Yuzwa 2016
CCL14: listed by Yuzwa 2016
CCL16: listed by Yuzwa 2016
CCL3L1: listed by Yuzwa 2016
CCL3L3: listed by Yuzwa 2016
Ccl19 (C-C motif chemokine 19): listed by NicheNet v1; predicted
Ccl20 (C-C motif chemokine 20): listed by NicheNet v1; predicted
Ccl21a (C-C motif chemokine 21a): listed by NicheNet v1; predicted
Ccl25 (C-C motif chemokine 25): listed by NicheNet v1; predicted
Ccl26: listed by NicheNet v1; predicted
Ccl28 (C-C motif chemokine 28): listed by NicheNet v1; predicted
Cort (Cortistatin): listed by NicheNet v1; predicted
Cxcl1 (Growth-regulated alpha protein): listed by NicheNet v1; predicted
Cxcl10 (C-X-C motif chemokine 10): listed by NicheNet v1; predicted
Cxcl11 (C-X-C motif chemokine 11): listed by NicheNet v1; predicted
Cxcl12 (Stromal cell-derived factor 1): listed by NicheNet v1; predicted
Cxcl13 (C-X-C motif chemokine 13): listed by NicheNet v1; predicted
Cxcl16 (C-X-C motif chemokine 16): listed by NicheNet v1; predicted
Cxcl2 (C-X-C motif chemokine 2): listed by NicheNet v1; predicted
Cxcl5 (C-X-C motif chemokine 5): listed by NicheNet v1; predicted
Cxcl9 (C-X-C motif chemokine 9): listed by NicheNet v1; predicted
Gal (Galanin peptides): listed by NicheNet v1; predicted
Gm13306: listed by NicheNet v1; predicted
Hc: listed by NicheNet v1; predicted
Hebp1 (Heme-binding protein 1): listed by NicheNet v1; predicted
Il24 (Interleukin-24): listed by NicheNet v1; predicted
Insl5 (Insulin-like peptide INSL5): listed by NicheNet v1; predicted
J3JRU4: listed by OmniPath ligrecextra; PMID 11336643
Kng1 (Kininogen-1): listed by NicheNet v1; predicted
Nms (Neuromedin-S): listed by NicheNet v1; predicted
Nmu (Neuromedin-U): listed by NicheNet v1; predicted
Npb (Neuropeptide B): listed by NicheNet v1; predicted
Npw: listed by NicheNet v1; predicted
Npy (Pro-neuropeptide Y): listed by NicheNet v1; predicted
Orm2 (Alpha-1-acid glycoprotein 2): listed by OmniPath ligrecextra; PMID 11336643
Pdyn (Proenkephalin-B): listed by NicheNet v1; predicted
Penk (Proenkephalin-A): listed by NicheNet v1; predicted
Pf4 (Platelet factor 4): listed by NicheNet v1; predicted
Pglyrp1 (Peptidoglycan recognition protein 1): listed by ConnectomeDB2025; inferred from the human pair; PMID 30713770
Pmch (Pro-MCH): listed by NicheNet v1; predicted
Pnoc (Prepronociceptin): listed by NicheNet v1; predicted
Pomc (Pro-opiomelanocortin): listed by NicheNet v1; predicted
Ppbp: listed by NicheNet v1; predicted
Ppy (Pancreatic polypeptide prohormone): listed by NicheNet v1; predicted
Pyy (Peptide YY): listed by NicheNet v1; predicted
Rln3 (Relaxin-3): listed by NicheNet v1; predicted
Saa1 (Serum amyloid A-1 protein): listed by NicheNet v1; predicted
Sst (Somatostatin): listed by NicheNet v1; predicted

Receptor: Ccr5
Protein name: C-C chemokine receptor type 5